EPHB forward signaling

Organism: Homo sapiens
Source: NCI-Nature Pathway Interaction Database ephbfwdpathway

Outcomes:
- lamellipodium assembly: activators (+): RAC1/GTP {active, form 1}
- JNK cascade: activators (+): MAP4K4 {active}
- axon guidance: activators (+): Ephrin A5/EPHB2 {active}
- receptor internalization: activators (+): lamellipodium assembly
- receptor internalization: activators (+): DNM1
- receptor internalization: activators (+): SYNJ1 {inactive, O4'-phospho-L-tyrosine at 1191}
- ruffle organization: activators (+): RAC1/GTP {active, form 1}
- ruffle organization: activators (+): CRK-I {active}
- endothelial cell migration: activators (+): PI3K {active, form 1}
- actin cytoskeleton reorganization: activators (+): RAS family/GDP {inactive}
- actin cytoskeleton reorganization: activators (+): Ephrin B1/EPHB1-2 {active, form 2}
- cell adhesion mediated by integrin: inhibitors (-): RRas {inactive, O4'-phospho-L-tyrosine at 66}
- cell adhesion mediated by integrin: inhibitors (-): Ephrin B/EPHB3 {active}
- cell adhesion mediated by integrin: activators (+): MAP4K4 {active}
- focal adhesion formation: activators (+): Rap1/GTP {active}
- cell-cell adhesion: activators (+): lamellipodium assembly
- cell-cell adhesion: inhibitors (-): RAC1/GTP {active, form 1}
- neuron projection morphogenesis: activators (+): PAK1 {phosphorylated residue}
- neuron projection morphogenesis: activators (+): CDC42/GTP {active}
- neuron projection morphogenesis: activators (+): RAC1/GTP {active, form 1}
- cell migration: activators (+): Ephrin B/EPHB1/GRB7 {active}
- cell migration: activators (+): Erk1-2-active (MAPK3) {active}
- cell migration: inhibitors (-): ROCK (ROCK1) {active}
- cell migration: activators (+): Ephrin B/EPHB1/Src/Paxillin {active}

Steps (the source gives no order; links and order are inferred where one step's product is used by another):

(1) Complex assembly
Reaction: 2 Ephrin B + 2 EphB2 -> Ephrin B/EPHB2 {active}
Takes place in: integral to membrane
Activators (+): the process cell-cell signaling
Where:
  Ephrin B = any of Ephrin B3 (EFNB3), Ephrin B2 (EFNB2), Ephrin B1 (EFNB1)
  Ephrin B/EPHB2 {active} = complex of 2 Ephrin B, 2 EphB2 {O4'-phospho-L-tyrosine at 596, O4'-phospho-L-tyrosine at 602}
PMID: 11780069, 8755474, 10644995
Followed by: step 2, step 8, step 4, step 10, step 6

(2) Complex assembly
Reaction: Intersectin/N-WASP + Ephrin B/EPHB2 {active} [integral to membrane] -> Ephrin B/EPHB2/Intersectin/N-WASP {active} [dendritic spine]
Where:
  Intersectin/N-WASP = complex of Intersectin (ITSN1), N-WASP (WASL)
  Ephrin B/EPHB2/Intersectin/N-WASP {active} = complex of 2 Ephrin B, Intersectin (ITSN1), 2 EphB2 {O4'-phospho-L-tyrosine at 596, O4'-phospho-L-tyrosine at 602}, N-WASP (WASL)
PMID: 12389031
Followed by: step 3

(3)
Reaction: CDC42/GDP {inactive} [dendritic spine] + GTP -> GDP + CDC42/GTP {active} [dendritic spine]
Enzyme or catalyst: Ephrin B/EPHB2/Intersectin/N-WASP {active} [dendritic spine]
Where:
  CDC42/GDP {inactive} = complex of CDC42, GDP
  CDC42/GTP {active} = complex of GTP, CDC42
PMID: 12389031
Followed by: neuron projection morphogenesis

(4) Complex assembly
Reaction: Ephrin B/EPHB2 {active} [integral to membrane] + RasGAP (RASA1) -> Ephrin B/EPHB2/RasGAP {active} [integral to membrane]
Where:
  Ephrin B/EPHB2/RasGAP {active} = complex of 2 Ephrin B, RasGAP (RASA1), 2 EphB2 {O4'-phospho-L-tyrosine at 596, O4'-phospho-L-tyrosine at 602}
PMID: 9233798, 11585923
Followed by: step 5

(5)
Reaction: GDP + RAS family/GDP {active} -> RAS family/GDP {inactive} + GTP
Enzyme or catalyst: Ephrin B/EPHB2/RasGAP {active} [integral to membrane]
Where:
  RAS family/GDP {active} = complex of RAS family, GTP
  RAS family = any of H-RAS isoform 2 (HRAS), K-RAS isoform 2A (KRAS), H-RAS isoform 1 (HRAS), K-RAS isoform 2B (KRAS), N-RAS (NRAS)
  RAS family/GDP {inactive} = complex of GDP, RAS family
PMID: 11585923
Followed by: actin cytoskeleton reorganization

(6) Complex assembly
Reaction: Ephrin B/EPHB2 {active} [integral to membrane] + KALRN -> Ephrin B/EPHB2/KALRN {active} [dendritic spine]
Where:
  Ephrin B/EPHB2/KALRN {active} = complex of 2 Ephrin B, KALRN, 2 EphB2 {O4'-phospho-L-tyrosine at 596, O4'-phospho-L-tyrosine at 602}
PMID: 12546821
Followed by: step 7

(7)
Reaction: PAK1 -> PAK1 {phosphorylated residue}
Takes place in: dendritic spine
Enzyme or catalyst: Ephrin B/EPHB2/KALRN {active}
PMID: 12546821
Followed by: neuron projection morphogenesis

(8) Complex assembly
Reaction: Endophilin/SYNJ1 -> SYNJ1 {inactive, O4'-phospho-L-tyrosine at 1191} + Endophilin (SH3GL2)
Enzyme or catalyst: Ephrin B/EPHB2 {active} [integral to membrane]
Where:
  Endophilin/SYNJ1 = complex of Endophilin (SH3GL2), SYNJ1
PMID: 15821731
Followed by: step 9, receptor internalization

(9) Transport
Reaction: TF [extracellular region] -> TF [cytoplasm]
Enzyme or catalyst: SYNJ1 {inactive, O4'-phospho-L-tyrosine at 1191}
PMID: 15821731

(10)
Reaction: RRas -> RRas {inactive, O4'-phospho-L-tyrosine at 66}
Enzyme or catalyst: Ephrin B/EPHB2 {active} [integral to membrane]
PMID: 10570155
Followed by: cell adhesion mediated by integrin

(11) Complex assembly
Reaction: 2 EPHB1-2 + 2 Ephrin B1 (EFNB1) -> Ephrin B1/EPHB1-2 {active, form 2}
Takes place in: integral to membrane
Activators (+): the process cell-cell signaling
Where:
  EPHB1-2 = any of EPHB1, EphB2
  Ephrin B1/EPHB1-2 {active, form 2} = complex of 2 Ephrin B1 (EFNB1), 2 EPHB1-2
PMID: 8755474, 8878483, 7973638
Followed by: step 15, step 14, step 12, actin cytoskeleton reorganization

(12) Complex assembly
Reaction: NCK1 + Ephrin B1/EPHB1-2 {active, form 2} [integral to membrane] -> Ephrin B1/EPHB1-2/NCK1 {active} [integral to membrane]
Where:
  Ephrin B1/EPHB1-2/NCK1 {active} = complex of 2 Ephrin B1 (EFNB1), 2 EPHB1-2, NCK1
PMID: 9430661
Followed by: step 13

(13)
Reaction: MAP4K4 -> MAP4K4 {active}
Enzyme or catalyst: Ephrin B1/EPHB1-2/NCK1 {active} [integral to membrane]
PMID: 10669731
Followed by: JNK cascade, cell adhesion mediated by integrin

(14)
Reaction: RAC1/GDP {inactive, form 1} + GTP -> GDP + RAC1/GTP {active, form 1}
Inhibitors (-): Ephrin B1/EPHB1-2 {active, form 2} [integral to membrane]
Where:
  RAC1/GDP {inactive, form 1} = complex of Rac1, GDP
  RAC1/GTP {active, form 1} = complex of Rac1, GTP
PMID: 12408869
Followed by: JNK cascade, cell migration, cell-cell adhesion, actin cytoskeleton reorganization, neuron projection morphogenesis, lamellipodium assembly, ruffle organization, endothelial cell migration

(15)
Reaction: FAK (PTK2) -> FAK (PTK2) {active, O4'-phospho-L-tyrosine at 397}
Inhibitors (-): Ephrin B1/EPHB1-2 {active, form 2} [integral to membrane]
PMID: 12408869

(16) Complex assembly
Reaction: 2 Ephrin B + 2 EPHB1 -> Ephrin B/EPHB1 {active}
Takes place in: integral to membrane
Activators (+): the process cell-cell signaling
Where:
  Ephrin B/EPHB1 {active} = complex of 2 Ephrin B, 2 EPHB1 {O4'-phospho-L-tyrosine at 594, O4'-phospho-L-tyrosine at 928}
PMID: 8755474, 7973638
Followed by: step 23, step 17, step 19, step 25, step 24

(17) Transport with reaction
Reaction: CRK-I [focal adhesion] -> CRK-I {active} [cell leading edge]
Enzyme or catalyst: Ephrin B/EPHB1 {active} [integral to membrane]
PMID: 12475948
Followed by: step 18, ruffle organization

(18)
Reaction: RAP1/GDP {inactive} + GTP -> GDP + Rap1/GTP {active}
Enzyme or catalyst: CRK-I {active} [cell leading edge]
Where:
  RAP1/GDP {inactive} = complex of GDP, RAP1
  RAP1 = any of RAP1B, RAP1A
  Rap1/GTP {active} = complex of RAP1, GTP
PMID: 12475948
Followed by: focal adhesion formation

(19) Complex assembly
Reaction: Src + Ephrin B/EPHB1 {active} [integral to membrane] -> Ephrin B/EPHB1/Src {active} [integral to membrane]
Where:
  Ephrin B/EPHB1/Src {active} = complex of 2 Ephrin B, 2 EPHB1 {O4'-phospho-L-tyrosine at 594, O4'-phospho-L-tyrosine at 928}, Src {O4'-phospho-L-tyrosine at 419}
PMID: 12925710
Followed by: step 20, step 22

(20) Complex assembly
Reaction: Ephrin B/EPHB1/Src {active} [integral to membrane] + Grb2 + p52 SHC (SHC1) -> Ephrin B/EPHB1/Src/p52 SHC/GRB2 {active} [integral to membrane]
Where:
  Ephrin B/EPHB1/Src/p52 SHC/GRB2 {active} = complex of 2 Ephrin B, 2 EPHB1 {O4'-phospho-L-tyrosine at 594, O4'-phospho-L-tyrosine at 928}, Grb2, Src {O4'-phospho-L-tyrosine at 419}, p52 SHC (SHC1) {O4'-phospho-L-tyrosine}
PMID: 12925710
Followed by: step 21

(21)
Reaction: MEK1 (MAP2K1) -> MEK1 (MAP2K1) {active, O-phospho-L-serine at 218, O-phospho-L-serine at 222}
Enzyme or catalyst: Ephrin B/EPHB1/Src/p52 SHC/GRB2 {active} [integral to membrane]
PMID: 12925710

(22) Complex assembly
Reaction: Ephrin B/EPHB1/Src {active} [integral to membrane] + paxillin (PXN) -> Ephrin B/EPHB1/Src/Paxillin {active} [integral to membrane]
Where:
  Ephrin B/EPHB1/Src/Paxillin {active} = complex of paxillin (PXN) {O4'-phospho-L-tyrosine at 31, O4'-phospho-L-tyrosine at 118}, 2 Ephrin B, 2 EPHB1 {O4'-phospho-L-tyrosine at 594, O4'-phospho-L-tyrosine at 928}, Src {O4'-phospho-L-tyrosine at 419}
PMID: 15107421
Followed by: cell migration

(23)
Reaction: RAC1/GDP {inactive, form 1} + GTP -> GDP + RAC1/GTP {active, form 1}
Enzyme or catalyst: Ephrin B/EPHB1 {active} [integral to membrane]
PMID: 12475948
Followed by: JNK cascade, cell migration, cell-cell adhesion, actin cytoskeleton reorganization, neuron projection morphogenesis, lamellipodium assembly, ruffle organization, endothelial cell migration

(24) Complex assembly
Reaction: GRB7 + Ephrin B/EPHB1 {active} [integral to membrane] -> Ephrin B/EPHB1/GRB7 {active} [integral to membrane]
Where:
  Ephrin B/EPHB1/GRB7 {active} = complex of 2 Ephrin B, 2 EPHB1 {O4'-phospho-L-tyrosine at 594, O4'-phospho-L-tyrosine at 928}, GRB7 {O4'-phospho-L-tyrosine}
PMID: 12223469
Followed by: cell migration

(25)
Reaction: GDP + HRAS/GTP {active} -> HRAS/GDP {inactive} + GTP
Enzyme or catalyst: Ephrin B/EPHB1 {active} [integral to membrane]
Where:
  HRAS/GTP {active} = complex of HRAS, GTP
  HRAS/GDP {inactive} = complex of GDP, HRAS
PMID: 12475948

(26) Complex assembly
Reaction: Ephrin B1 (EFNB1) [integral to membrane] + EPHB3 [integral to membrane] -> Ephrin B1/EPHB3
Activators (+): the process cell-cell signaling
Where:
  Ephrin B1/EPHB3 = complex of Ephrin B1 (EFNB1), EPHB3
PMID: 15536074
Followed by: step 27, step 28

(27)
Reaction: ROCK (ROCK1) -> ROCK (ROCK1) {active}
Enzyme or catalyst: Ephrin B1/EPHB3
PMID: 15536074
Followed by: axon guidance, cell migration

(28)
Reaction: RAC1-CDC42/GDP {inactive} + GTP -> GDP + RAC1-CDC42/GTP {active}
Inhibitors (-): Ephrin B1/EPHB3
Where:
  RAC1-CDC42/GDP {inactive} = complex of RAC1-CDC42, GDP
  RAC1-CDC42 = any of Rac1, CDC42
  RAC1-CDC42/GTP {active} = complex of RAC1-CDC42, GTP
PMID: 15536074
Followed by: actin cytoskeleton reorganization

(29) Complex assembly
Reaction: 2 Ephrin B2 (EFNB2) + 2 EPHB4 -> Ephrin B2/EPHB4 {active}
Takes place in: integral to membrane
Activators (+): the process cell-cell signaling
Where:
  Ephrin B2/EPHB4 {active} = complex of 2 Ephrin B2 (EFNB2), 2 EPHB4 {O4'-phospho-L-tyrosine}
PMID: 8761303, 8918835
Followed by: step 30, step 31, endothelial cell migration

(30)
Reaction: PI3K {form 2} -> PI3K {active, form 1}
Enzyme or catalyst: Ephrin B2/EPHB4 {active} [integral to membrane]
Where:
  PI3K {form 2} = complex of P110-alpha (PIK3CA), PIK3R1
  PI3K {active, form 1} = complex of P110-alpha (PIK3CA), PIK3R1
PMID: 14500293
Followed by: endothelial cell migration

(31)
Reaction: RAC1/GDP {inactive, form 1} + GTP -> GDP + RAC1/GTP {active, form 1}
Enzyme or catalyst: Ephrin B2/EPHB4 {active} [integral to membrane]
PMID: 12973357
Followed by: JNK cascade, cell migration, cell-cell adhesion, actin cytoskeleton reorganization, neuron projection morphogenesis, lamellipodium assembly, ruffle organization, endothelial cell migration

(32) Complex assembly
Reaction: 2 Ephrin B1 (EFNB1) + 2 EPHB1 -> Ephrin B1/EPHB1 {active}
Takes place in: integral to membrane
Activators (+): the process cell-cell signaling
Where:
  Ephrin B1/EPHB1 {active} = complex of 2 Ephrin B1 (EFNB1) {O4'-phospho-L-tyrosine}, 2 EPHB1 {O4'-phospho-L-tyrosine at 594, O4'-phospho-L-tyrosine at 928}
PMID: 8755474, 8878483, 7973638
Followed by: step 33

(33) Complex assembly
Reaction: Ephrin B1/EPHB1 {active} -> EPHB1 {O4'-phospho-L-tyrosine at 594, O4'-phospho-L-tyrosine at 928} + Ephrin B1 (EFNB1) {O4'-phospho-L-tyrosine}
Takes place in: integral to membrane
PMID: 15351694

(34) Complex assembly
Reaction: 2 Ephrin B + 2 EPHB3 -> Ephrin B/EPHB3 {active}
Takes place in: integral to membrane
Activators (+): the process cell-cell signaling
Where:
  Ephrin B/EPHB3 {active} = complex of 2 Ephrin B, 2 EPHB3 {O4'-phospho-L-tyrosine}
PMID: 8755474, 8808709
Followed by: cell adhesion mediated by integrin

(35)
Reaction: Erk1-2 -> Erk1-2-active (MAPK3) {active}
Enzyme or catalyst: MEK1 (MAP2K1) {active, O-phospho-L-serine at 217, O-phospho-L-serine at 221}
Where:
  Erk1-2 = any of Erk1 (MAPK3), Erk2 (MAPK1)
  Erk1-2-active (MAPK3) {active} = any of Erk1 (MAPK3) {active, O-phospho-L-threonine at 201, O4'-phospho-L-tyrosine at 203}, Erk2 (MAPK1) {active, O-phospho-L-threonine at 182, O4'-phospho-L-tyrosine at 184}
PMID: 12925710
Followed by: cell migration, neuron projection morphogenesis

(36) Complex assembly
Reaction: EphB2 + Ephrin A5 (EFNA5) -> Ephrin A5/EPHB2 {active}
Takes place in: integral to membrane
Activators (+): the process cell-cell signaling
Where:
  Ephrin A5/EPHB2 {active} = complex of Ephrin A5 (EFNA5), EphB2 {O4'-phospho-L-tyrosine}
PMID: 15107857
Followed by: axon guidance

(37) Complex assembly
Reaction: 2 EPHB1-2 + 2 Ephrin B2 (EFNB2) -> Ephrin B2/EPHB1-2 {active}
Takes place in: integral to membrane
Activators (+): the process cell-cell signaling
Where:
  Ephrin B2/EPHB1-2 {active} = complex of 2 Ephrin B2 (EFNB2), 2 EPHB1-2
PMID: 8755474, 7973638

Members (40): CDC42, CRK, DNM1, EFNA5, EFNB1, EFNB2, EFNB3, EPHB1, EPHB2, EPHB3, EPHB4, GRB2, GRB7, HRAS, ITSN1, KALRN, KRAS, MAP2K1, MAP4K4, MAPK1, MAPK3, NCK1, NRAS, PAK1, PIK3CA, PIK3R1, PTK2, PXN, RAC1, RAP1A, RAP1B, RASA1, ROCK1, RRAS, SH3GL2, SHC1, SRC, SYNJ1, TF, WASL